Curated chemical-gene interactions, Comparative Toxicogenomics Database (part 2 of 50)
Organism: Mus musculus

- [Tetrachlorodibenzodioxin co-treated with the compound] results in increased methylation of ABTB3 gene (PMID 21212295)
- Resveratrol inhibits the reaction [the compound results in increased phosphorylation of ACACA protein] (PMID 22025971)
- palmatine inhibits the reaction [the compound results in increased expression of ACHE protein] (PMID 37815058)
- ACKR1 protein affects the susceptibility to the compound (PMID 10757794)
- [the compound co-treated with IFNG protein] results in increased activity of ACO1 protein (PMID 11054110)
- (+)-JQ1 compound inhibits the reaction [the compound results in increased expression of ACOD1 mRNA] (PMID 25890327, 26582142)
- spinasterol inhibits the reaction [the compound results in decreased activity of ACOX1 protein] (PMID 36671029)
- stigmast-7-enol inhibits the reaction [the compound results in decreased activity of ACOX1 protein] (PMID 36671029)
- CSF1R affects the reaction [the compound results in increased expression of ACP5 mRNA] (PMID 22067001)
- ganoderic acid A inhibits the reaction [the compound results in increased expression of ACP5 protein] (PMID 39111524)
- Thymol inhibits the reaction [the compound results in increased expression of ACP5 mRNA] (PMID 30048646)
- Thymol inhibits the reaction [the compound results in increased expression of ACP5 protein] (PMID 30048646)
- [Tetrachlorodibenzodioxin co-treated with the compound] results in increased methylation of ACVR1B gene (PMID 21212295)
- 4-hydroxyisoleucine inhibits the reaction [the compound results in increased expression of ADAM17 mRNA] (PMID 33298044)
- 4-hydroxyisoleucine inhibits the reaction [the compound results in increased expression of ADAM17 protein] (PMID 33298044)
- TLR4 mutant form promotes the reaction [the compound results in increased expression of ADAM17] (PMID 21874253)
- [Tetrachlorodibenzodioxin co-treated with the compound] results in decreased methylation of ADAMTS17 gene (PMID 21212295)
- [Tetrachlorodibenzodioxin co-treated with the compound] results in decreased expression of ADCY5 mRNA (PMID 21212295)
- 3,3'-diindolylmethane inhibits the reaction [the compound results in increased expression of ADGRE1 mRNA] (PMID 24162184)
- CRT 0066101 inhibits the reaction [the compound results in increased expression of ADGRE1 mRNA] (PMID 37182445)
- [the compound co-treated with bavachinin] results in increased expression of ADGRE1 protein (PMID 38969277)
- N-(1,2,3,5,6,7-hexahydro-S-indacen-4-ylcarbamoyl)-4-(2-hydroxy-2-propanyl)-2-furansulfonamide inhibits the reaction [[the compound co-treated with bavachinin] results in increased expression of ADGRE1 protein] (PMID 38969277)
- ADIPOQ gene mutant form promotes the reaction [the compound results in increased expression of IL6 mRNA] (PMID 22156343)
- ADIPOQ protein inhibits the reaction [[the compound results in increased activity of TLR4 protein] which results in increased expression of CXCL10 mRNA] (PMID 20861358)
- ADIPOQ protein inhibits the reaction [[the compound results in increased activity of TLR4 protein] which results in increased expression of IFNB1 mRNA] (PMID 20861358)
- ADIPOQ protein inhibits the reaction [the compound results in increased expression of CXCL10 mRNA] (PMID 20861358)
- ADIPOQ protein inhibits the reaction [the compound results in increased expression of IFNG mRNA] (PMID 20861358)
- ADIPOQ protein inhibits the reaction [the compound results in increased phosphorylation of and results in increased activity of HMOX1 protein] (PMID 20861358)
- ADIPOQ protein inhibits the reaction [the compound results in increased phosphorylation of and results in increased activity of STAT1 protein] (PMID 20861358)
- ADIPOQ results in decreased susceptibility to the compound (PMID 22156343)
- ADIPOR1 protein promotes the reaction [ADIPOQ protein inhibits the reaction [the compound results in increased expression of CXCL10 mRNA]] (PMID 20861358)
- ADIPOR1 protein promotes the reaction [ADIPOQ protein inhibits the reaction [the compound results in increased expression of IFNB1 mRNA]] (PMID 20861358)
- ADIPOR2 protein promotes the reaction [ADIPOQ protein inhibits the reaction [the compound results in increased expression of CXCL10 mRNA]] (PMID 20861358)
- ADIPOR2 protein promotes the reaction [ADIPOQ protein inhibits the reaction [the compound results in increased expression of IFNB1 mRNA]] (PMID 20861358)
- HMOX1 protein promotes the reaction [ADIPOQ protein inhibits the reaction [the compound results in increased expression of CXCL10 mRNA]] (PMID 20861358)
- HMOX1 protein promotes the reaction [ADIPOQ protein inhibits the reaction [the compound results in increased expression of IFNB1 mRNA]] (PMID 20861358)
- Simvastatin promotes the reaction [the compound results in increased expression of ADIPOQ mRNA] (PMID 17641834)
- Simvastatin promotes the reaction [the compound results in increased secretion of ADIPOQ protein] (PMID 17641834)
- zinc protoporphyrin inhibits the reaction [ADIPOQ protein inhibits the reaction [the compound results in increased expression of CXCL10 mRNA]] (PMID 20861358)
- zinc protoporphyrin inhibits the reaction [ADIPOQ protein inhibits the reaction [the compound results in increased expression of IFNB1 mRNA]] (PMID 20861358)
- [the compound co-treated with Melatonin] results in decreased expression of ADORA2B mRNA (PMID 21461237)
- Melatonin inhibits the reaction [the compound results in increased expression of ADORA2B mRNA] (PMID 21461237)
- [Eicosapentaenoic Acid co-treated with procyanidin B3 co-treated with the compound] results in increased expression of AGER mRNA (PMID 22169119)
- AGT protein modified form promotes the reaction [FXN gene mutant form promotes the reaction [the compound results in increased expression of AIF1 protein]] (PMID 26954031)
- AGT protein modified form promotes the reaction [FXN gene mutant form promotes the reaction [the compound results in increased expression of GFAP protein]] (PMID 26954031)
- AHR gene mutant form inhibits the reaction [the compound results in increased expression of CYP1A1 mRNA] (PMID 24302727)
- AHR mutant form inhibits the reaction [the compound results in increased expression of CYP1A1 mRNA] (PMID 24302727)
- AHR promotes the reaction [[Tetrachlorodibenzodioxin co-treated with the compound] results in increased expression of and results in increased secretion of CCL20 protein] (PMID 26259605)
- AHR promotes the reaction [[Tetrachlorodibenzodioxin co-treated with the compound] results in increased expression of CCL20 mRNA] (PMID 26259605)
- AHR protein affects the reaction [6-formylindolo(3,2-b)carbazole promotes the reaction [the compound results in increased expression of IL22 mRNA]] (PMID 35295139)
- AHR protein affects the reaction [[Dust co-treated with the compound] results in increased expression of CYP1A1 mRNA] (PMID 29689377)
- AHR protein affects the reaction [[Dust co-treated with the compound] results in increased expression of IL22 mRNA] (PMID 29689377)
- AHR protein affects the reaction [[Dust co-treated with the compound] results in increased expression of PTGS2 mRNA] (PMID 29689377)
- AHR protein affects the reaction [[Dust co-treated with the compound] results in increased secretion of IL17A protein] (PMID 29689377)
- AHR protein affects the reaction [[Dust co-treated with the compound] results in increased secretion of IL22 protein] (PMID 29689377)
- AHR protein affects the reaction [[the compound co-treated with indole-3-carbinol] results in increased expression of IL22 mRNA] (PMID 35295139)
- AHR protein affects the reaction [the compound results in increased expression of IL22 mRNA] (PMID 35295139)
- AHR protein affects the reaction [the compound results in increased secretion of IL22 protein] (PMID 35295139)
- AHR protein affects the reaction [[Particulate Matter co-treated with the compound] results in increased expression of AHRR mRNA] (PMID 29689377)
- AHR protein affects the reaction [[Particulate Matter co-treated with the compound] results in increased expression of CYP1A1 mRNA] (PMID 29689377)
- AHR protein affects the reaction [[Particulate Matter co-treated with the compound] results in increased expression of IL17A mRNA] (PMID 29689377)
- AHR protein affects the reaction [[Silicon Dioxide co-treated with the compound] results in decreased expression of BCL2 mRNA] (PMID 22273745)
- AHR protein affects the reaction [[Silicon Dioxide co-treated with the compound] results in decreased expression of STAT5A mRNA] (PMID 22273745)
- AHR protein affects the reaction [[Silicon Dioxide co-treated with the compound] results in increased expression of IL1B mRNA] (PMID 22273745)
- AHR protein affects the reaction [[Silicon Dioxide co-treated with the compound] results in increased expression of IL6 mRNA] (PMID 22273745)
- AHR protein affects the reaction [[Silicon Dioxide co-treated with the compound] results in increased expression of SERPINB2 mRNA] (PMID 22273745)
- AHR protein affects the reaction [[Silicon Dioxide co-treated with the compound] results in increased expression of STAT2 mRNA] (PMID 22273745)
- AHR protein affects the reaction [[Silicon Dioxide co-treated with the compound] results in increased secretion of CCL2 protein] (PMID 22273745)
- AHR protein affects the reaction [[Silicon Dioxide co-treated with the compound] results in increased secretion of CXCL1 protein] (PMID 22273745)
- AHR protein affects the reaction [[Silicon Dioxide co-treated with the compound] results in increased secretion of IFNG protein] (PMID 22273745)
- AHR protein affects the reaction [[Silicon Dioxide co-treated with the compound] results in increased secretion of IL10 protein] (PMID 22273745)
- AHR protein affects the reaction [[Silicon Dioxide co-treated with the compound] results in increased secretion of IL1B protein] (PMID 22273745)
- AHR protein affects the reaction [[Silicon Dioxide co-treated with the compound] results in increased secretion of IL6 protein] (PMID 22273745)
- AHR protein affects the reaction [[Tetrachlorodibenzodioxin co-treated with the compound] results in increased expression of CYP1A1 mRNA] (PMID 29689377)
- AHR protein affects the reaction [[Tetrachlorodibenzodioxin co-treated with the compound] results in increased expression of IL22 mRNA] (PMID 29689377)
- AHR protein affects the reaction [[Tetrachlorodibenzodioxin co-treated with the compound] results in increased expression of PTGS2 mRNA] (PMID 29689377)
- AHR protein affects the reaction [Tetrachlorodibenzodioxin promotes the reaction [the compound results in increased expression of IL22 mRNA]] (PMID 35295139)
- AHR protein affects the reaction [Tetrachlorodibenzodioxin promotes the reaction [the compound results in increased secretion of IL22 protein]] (PMID 35295139)
- AHR protein affects the susceptibility to [[the compound co-treated with indole-3-carbinol] results in increased secretion of IL10 protein] (PMID 21948866)
- CASP1 protein affects the reaction [AHR protein affects the reaction [[Silicon Dioxide co-treated with the compound] results in decreased expression of BCL2 mRNA]] (PMID 22273745)
- CASP1 protein affects the reaction [AHR protein affects the reaction [[Silicon Dioxide co-treated with the compound] results in increased expression of IL1B mRNA]] (PMID 22273745)
- CASP1 protein affects the reaction [AHR protein affects the reaction [[Silicon Dioxide co-treated with the compound] results in increased expression of IL6 mRNA]] (PMID 22273745)
- CASP1 protein affects the reaction [AHR protein affects the reaction [[Silicon Dioxide co-treated with the compound] results in increased expression of SERPINB2 mRNA]] (PMID 22273745)
- CASP1 protein affects the reaction [AHR protein affects the reaction [[Silicon Dioxide co-treated with the compound] results in increased expression of STAT2 mRNA]] (PMID 22273745)
- IL10 protein inhibits the reaction [AHR protein affects the reaction [[Silicon Dioxide co-treated with the compound] results in increased secretion of CCL2 protein]] (PMID 22273745)
- IL10 protein inhibits the reaction [AHR protein affects the reaction [[Silicon Dioxide co-treated with the compound] results in increased secretion of CXCL1 protein]] (PMID 22273745)
- IL10 protein inhibits the reaction [AHR protein affects the reaction [[Silicon Dioxide co-treated with the compound] results in increased secretion of IFNG protein]] (PMID 22273745)
- IL10 protein inhibits the reaction [AHR protein affects the reaction [[Silicon Dioxide co-treated with the compound] results in increased secretion of IL1B protein]] (PMID 22273745)
- IL10 protein inhibits the reaction [AHR protein affects the reaction [[Silicon Dioxide co-treated with the compound] results in increased secretion of IL6 protein]] (PMID 22273745)
- IL10 protein promotes the reaction [AHR protein affects the reaction [[Silicon Dioxide co-treated with the compound] results in increased secretion of IL10 protein]] (PMID 22273745)
- the compound promotes the reaction [AHR protein binds to CCL20 promoter] (PMID 26259605)
- the compound promotes the reaction [AHR protein binds to CYP1A1 promoter] (PMID 26259605)
- the compound promotes the reaction [Tetrachlorodibenzodioxin promotes the reaction [AHR protein binds to IGH enhancer]] (PMID 26377645)
- the compound promotes the reaction [Tetrachlorodibenzodioxin promotes the reaction [AHR protein binds to IL22 promoter]] (PMID 35295139)
- RELA mutant form inhibits the reaction [the compound results in increased expression of AHR mRNA] (PMID 24302727)
- [Particulate Matter co-treated with the compound] results in increased expression of AHRR mRNA (PMID 29689377)
- 3,3'-diindolylmethane inhibits the reaction [the compound results in increased expression of AIF1 protein] (PMID 24162184)
- Acetylcysteine inhibits the reaction [NOX4 protein promotes the reaction [[the compound co-treated with IFNG1 protein] results in increased expression of AIF1 protein]] (PMID 36762617)
- Fast Green FCF inhibits the reaction [the compound results in increased expression of AIF1 protein] (PMID 31139084)
- FXN gene mutant form promotes the reaction [the compound results in increased expression of AIF1 protein] (PMID 26954031)
- jujuboside A affects the reaction [[Midazolam co-treated with the compound] affects the expression of AIF1 protein] (PMID 37330271)
- [the compound co-treated with IFNG1 protein] results in increased expression of AIF1 protein (PMID 36762617)
- [Midazolam co-treated with the compound] affects the expression of AIF1 protein (PMID 37330271)
- NFIL3 protein affects the reaction [jujuboside A affects the reaction [[Midazolam co-treated with the compound] affects the expression of AIF1 protein]] (PMID 37330271)
- NOX4 protein promotes the reaction [[the compound co-treated with IFNG1 protein] results in increased expression of AIF1 protein] (PMID 36762617)
- N-(oxo-5,6-dihydrophenanthridin-2-yl)-N,N-dimethylacetamide hydrochloride inhibits the reaction [the compound results in increased expression of AIF1 protein] (PMID 26954031)
- VCE-003 analog inhibits the reaction [the compound results in increased expression of AIF1 protein] (PMID 29338785)
- AIM2 protein affects the reaction [[the compound results in increased susceptibility to bavachinin] which results in increased activity of and results in increased cleavage of CASP1 protein] (PMID 38969277)
- AIM2 protein affects the reaction [[the compound results in increased susceptibility to bavachinin] which results in increased expression of IL1B protein] (PMID 38969277)
- AIM2 protein promotes the reaction [[the compound co-treated with Poly dA-dT] results in increased secretion of IL1B protein] (PMID 24158569)
- the compound inhibits the reaction [Sodium Chloride results in increased expression of AKR1B1 mRNA] (PMID 23867654)
- 2-(4-morpholinyl)-8-phenyl-4H-1-benzopyran-4-one inhibits the reaction [cobaltiprotoporphyrin promotes the reaction [the compound results in increased phosphorylation of AKT1 protein]] (PMID 25171655)
- 2-(4-morpholinyl)-8-phenyl-4H-1-benzopyran-4-one inhibits the reaction [the compound results in increased phosphorylation of AKT1 protein] (PMID 23735482)
- 2-(4-morpholinyl)-8-phenyl-4H-1-benzopyran-4-one inhibits the reaction [the compound results in increased phosphorylation of and results in increased activity of AKT1 protein] (PMID 17464197)
- 3,4-dihydroxybenzohydroxamic acid inhibits the reaction [the compound results in increased expression of AKT1 mRNA] (PMID 25843059)
- AG 1879 inhibits the reaction [the compound results in increased phosphorylation of AKT1 protein] (PMID 23735482)
- Caffeine inhibits the reaction [the compound results in increased phosphorylation of AKT1 protein] (PMID 22974838)
- cinnamaldehyde inhibits the reaction [the compound results in increased phosphorylation of AKT1 protein] (PMID 20467561)
- cobaltiprotoporphyrin promotes the reaction [the compound results in increased phosphorylation of AKT1 protein] (PMID 25171655)
- cordycepin inhibits the reaction [the compound results in increased phosphorylation of AKT1 protein] (PMID 16899239)
- [Ethylene Chlorohydrin co-treated with the compound] results in increased phosphorylation of AKT1 protein (PMID 31499194)
- evodiamine inhibits the reaction [the compound results in increased phosphorylation of AKT1 protein] (PMID 34401976)
- Fluorouracil inhibits the reaction [the compound results in increased phosphorylation of AKT1 protein] (PMID 16724238)
- hydroquinone inhibits the reaction [the compound results in increased phosphorylation of and results in increased activity of AKT1 protein] (PMID 17464197)
- lactucin inhibits the reaction [the compound results in increased phosphorylation of AKT1 protein] (PMID 33995112)
- [the compound co-treated with TLR4] results in increased phosphorylation of AKT1 protein (PMID 22118570)
- the compound results in decreased phosphorylation of and results in decreased activity of AKT1 protein (PMID 17131360)
- the compound results in increased phosphorylation of and results in increased activity of AKT1 protein (PMID 17464197)
- Luteolin inhibits the reaction [the compound results in decreased expression of AKT1 mRNA] (PMID 37379125)
- Luteolin inhibits the reaction [the compound results in increased phosphorylation of AKT1 protein] (PMID 18720166)
- Melatonin inhibits the reaction [the compound results in increased phosphorylation of AKT1 protein] (PMID 22225513)
- palmatine inhibits the reaction [the compound results in decreased phosphorylation of AKT1 protein] (PMID 37815058)
- phlorofucofuroeckol A inhibits the reaction [the compound results in increased phosphorylation of AKT1 protein] (PMID 21963823)
- Quercetin inhibits the reaction [the compound results in increased phosphorylation of AKT1 protein] (PMID 18720166, 23735482)
- Resveratrol inhibits the reaction [[the compound co-treated with TLR4] results in increased phosphorylation of AKT1 protein] (PMID 22118570)
- Resveratrol inhibits the reaction [the compound results in increased phosphorylation of AKT1 protein] (PMID 22118570)
- shogaol inhibits the reaction [the compound results in increased phosphorylation of AKT1 protein] (PMID 18683823)
- Sirolimus inhibits the reaction [[Ethylene Chlorohydrin co-treated with the compound] results in increased phosphorylation of AKT1 protein] (PMID 31499194)
- timosaponin BIII inhibits the reaction [the compound results in increased phosphorylation of AKT1 protein] (PMID 30322157)
- Wortmannin inhibits the reaction [the compound results in increased phosphorylation of and results in increased activity of AKT1 protein] (PMID 17464197)
- ALB protein inhibits the reaction [zinc protoporphyrin inhibits the reaction [the compound results in increased expression of NOS2 protein]] (PMID 19376148)
- the compound affects the susceptibility to [indirubin-3'-monoxime results in increased expression of ALDH1A1 protein] (PMID 21948866)
- the compound affects the susceptibility to [indole-3-carbinol results in decreased expression of ALDH1A2 mRNA] (PMID 21948866)
- [TLR4 gene mutant form co-treated with the compound] results in increased expression of ALOX15 mRNA (PMID 23000425)
- EPHX2 gene mutant form inhibits the reaction [the compound results in increased expression of ALOX5 protein] (PMID 19896470)
- EPHX2 gene mutant form promotes the reaction [MK-886 inhibits the reaction [the compound results in increased expression of ALOX5 protein]] (PMID 19896470)
- [IFNG protein co-treated with the compound] results in increased expression of ALOX5 mRNA (PMID 39688681)
- [IFNG protein co-treated with the compound] results in increased expression of ALOX5 protein (PMID 39688681)
- MK-886 inhibits the reaction [the compound results in increased expression of ALOX5 protein] (PMID 19896470)
- SPI1 protein affects the reaction [[IFNG co-treated with the compound] results in increased expression of ALOX5 mRNA] (PMID 39688681)
- Clopidogrel inhibits the reaction [the compound results in increased expression of ALOX5AP mRNA] (PMID 19172522)
- the compound inhibits the reaction [[angelicae sinensis extract co-treated with asarum oil analog] results in increased expression of ALPL mRNA] (PMID 38139216)
- the compound inhibits the reaction [[angelicae sinensis extract co-treated with asarum oil analog] results in increased expression of ALPL protein] (PMID 38139216)
- methyldithiocarbamate affects the reaction [the compound results in increased expression of ALS2 mRNA] (PMID 19339665)
- [Galactosamine co-treated with the compound] promotes the reaction [idelalisib results in increased expression of ALT protein] (PMID 31445927)
- [Galactosamine co-treated with the compound] promotes the reaction [Miransertib results in increased expression of ALT protein] (PMID 31445927)
- genipin inhibits the reaction [the compound results in increased expression of ANGPTL4 mRNA] (PMID 22687549)
- ANXA1 protein affects the reaction [the compound affects the secretion of IL6 protein] (PMID 16633358)
- ANXA1 protein affects the reaction [the compound affects the secretion of TNF protein] (PMID 16633358)
- ANXA1 protein inhibits the reaction [the compound results in increased expression of PTGS2 mRNA] (PMID 21777521)
- ANXA1 protein inhibits the reaction [the compound results in increased expression of PTGS2 protein] (PMID 21777521)
- Indirubin E804 inhibits the reaction [the compound results in increased expression of ANXA5 mRNA] (PMID 23107598)
- the compound inhibits the reaction [Indirubin E804 results in increased expression of ANXA5 mRNA] (PMID 23107598)
- (+)-JQ1 compound inhibits the reaction [the compound results in increased expression of AOAH mRNA] (PMID 25890327)
- [Tetrachlorodibenzodioxin co-treated with the compound] results in increased methylation of AP1B1 gene (PMID 21212295)
- [Tetrachlorodibenzodioxin co-treated with the compound] results in decreased methylation of AP2A1 gene (PMID 21212295)
- [the compound co-treated with 2,4-Dichlorophenoxyacetic Acid] results in decreased expression of APAF1 mRNA (PMID 33865415)
- [the compound co-treated with 2,4-Dichlorophenoxyacetic Acid] results in decreased expression of APAF1 protein (PMID 33865415)
- APBA3 affects the reaction [the compound results in increased expression of TNF protein] (PMID 21778228)
- APBA3 affects the susceptibility to the compound (PMID 21778228)
- APCS protein affects the susceptibility to the compound (PMID 21731756)
- APOA1 protein inhibits the reaction [the compound results in decreased abundance of Cholesterol, HDL] (PMID 20972769)
- APOA1 protein inhibits the reaction [the compound results in increased expression of MYD88 mRNA] (PMID 20972769)
- APOA1 protein inhibits the reaction [the compound results in increased expression of TICAM1 mRNA] (PMID 20972769)
- APOA1 protein inhibits the reaction [the compound results in increased expression of TLR4 mRNA] (PMID 20972769)
- APPL1 protein inhibits the reaction [the compound results in increased expression of IL1B protein] (PMID 25780039)
- APPL1 protein inhibits the reaction [the compound results in increased expression of TNF protein] (PMID 25780039)
- APPL1 protein promotes the reaction [the compound results in increased expression of CCL5 mRNA] (PMID 25780039)
- APPL1 protein promotes the reaction [the compound results in increased expression of CXCL10 mRNA] (PMID 25780039)
- APPL1 protein promotes the reaction [the compound results in increased expression of IFNB1 mRNA] (PMID 25780039)
- APPL1 protein promotes the reaction [the compound results in increased phosphorylation of IKBKE protein] (PMID 25780039)
- APPL1 protein promotes the reaction [the compound results in increased phosphorylation of IRF3 protein] (PMID 25780039)
- APPL1 protein promotes the reaction [the compound results in increased phosphorylation of TBK1 protein] (PMID 25780039)
- bafilomycin A1 promotes the reaction [the compound results in increased degradation of APPL1 protein] (PMID 25780039)
- benzyloxycarbonylleucyl-leucyl-leucine aldehyde inhibits the reaction [the compound results in increased degradation of APPL1 protein] (PMID 25780039)
- Chloroquine inhibits the reaction [the compound results in increased degradation of APPL1 protein] (PMID 25780039)
- DNM2 protein promotes the reaction [the compound results in increased degradation of APPL1 protein] (PMID 25780039)
- the compound inhibits the reaction [the compound results in increased degradation of APPL1 protein] (PMID 25780039)
- the compound promotes the reaction [APPL1 protein binds to IKBKE protein] (PMID 25780039)
- the compound promotes the reaction [APPL1 protein binds to NAP1 protein] (PMID 25780039)
- the compound promotes the reaction [APPL1 protein binds to TANK protein] (PMID 25780039)
- the compound promotes the reaction [APPL1 protein binds to TBK1 protein] (PMID 25780039)
- the compound promotes the reaction [APPL1 protein binds to TBK1 protein modified form] (PMID 25780039)
- the compound promotes the reaction [APPL1 protein binds to TRAF3 protein] (PMID 25780039)
- the compound results in increased ubiquitination of and results in increased degradation of APPL1 protein (PMID 25780039)
- N'-(3,4-dihydroxybenzylidene)-3-hydroxy-2-naphthahydrazide inhibits the reaction [the compound results in increased degradation of APPL1 protein] (PMID 25780039)
- U 0126 inhibits the reaction [the compound results in increased degradation of APPL1 protein] (PMID 25780039)
- allyl sulfide inhibits the reaction [AQP4 protein affects the susceptibility to the compound] (PMID 20615459)
- AQP4 protein affects the susceptibility to the compound (PMID 20615459)
- [AQP4 protein affects the susceptibility to the compound] which affects the abundance of Reactive Oxygen Species (PMID 20615459)
- [AQP4 protein affects the susceptibility to the compound] which affects the expression of CYP2E1 mRNA (PMID 20615459)
- Cryptoxanthins inhibits the reaction [the compound results in decreased expression of AR mRNA] (PMID 26686910)
- Memantine inhibits the reaction [the compound results in decreased expression of ARC protein] (PMID 34474083)
- baicalein inhibits the reaction [the compound results in decreased expression of ARG1 protein] (PMID 38664950)
- bardoxolone methyl inhibits the reaction [the compound results in increased expression of ARG1 mRNA] (PMID 26918785)
- beta-amyrin inhibits the reaction [[the compound co-treated with IFNG protein] results in decreased expression of ARG1 mRNA] (PMID 29501766)
- cypermethrin promotes the reaction [the compound results in increased expression of ARG1 mRNA] (PMID 29471534)
- Dichlorodiphenyl Dichloroethylene promotes the reaction [[the compound co-treated with IFNG protein] results in decreased expression of ARG1 mRNA] (PMID 26748080)
- [IFNG protein co-treated with the compound] results in decreased expression of ARG1 mRNA (PMID 37019307)
- [the compound co-treated with IFNG protein] results in decreased expression of ARG1 mRNA (PMID 26748080, 29501766)
- [the compound co-treated with IL4 protein] results in increased expression of ARG1 mRNA (PMID 21977998)
- malvidin inhibits the reaction [the compound results in decreased expression of ARG1 mRNA] (PMID 38135199)
- N-(2-cyclohexyloxy-4-nitrophenyl)methanesulfonamide promotes the reaction [[the compound co-treated with IFNG protein] results in decreased expression of ARG1 mRNA] (PMID 26748080)
- nitazoxanide inhibits the reaction [the compound results in decreased expression of ARG1 mRNA] (PMID 38663798)
- [Ozone co-treated with the compound] results in increased expression of ARG1 mRNA (PMID 38749002)
- Progesterone inhibits the reaction [[the compound co-treated with IL4 protein] results in increased expression of ARG1 mRNA] (PMID 21977998)
- Progesterone inhibits the reaction [the compound results in increased expression of ARG1 mRNA] (PMID 21977998)
- tizoxanide inhibits the reaction [the compound results in decreased expression of ARG1 mRNA] (PMID 38663798)
- Ursolic Acid inhibits the reaction [[IFNG protein co-treated with the compound] results in decreased expression of ARG1 mRNA] (PMID 37019307)
- bromotriethylstannane promotes the reaction [the compound results in increased expression of ARG2 mRNA] (PMID 33929904)
- [Industrial Waste co-treated with the compound] results in increased expression of ARG2 mRNA (PMID 32339640)
- [Inorganic Chemicals co-treated with the compound] results in increased expression of ARG2 mRNA (PMID 32339640)
- the compound promotes the reaction [bromotriethylstannane results in increased expression of ARG2 mRNA] (PMID 33929904)

Compound: Lipopolysaccharides (MeSH D008070)
